Possible Homo sapiens genes, matched automatically to the figure's text: PAM, LRIT1, SHCBP1, LYST, SLC35A2, UGT1A, UGT1A1, UGT1A2P, UGT1A3, UGT1A4, UGT1A5, UGT1A6, UGT1A7, UGT1A8, UGT1A9, UGT1A10, UGT1A11P, UGT1A12P, UGT1A13P, UGT2A1, UGT2A2, UGT2A3, UGT2B4, UGT2B7, UGT2B10, UGT2B11, UGT2B15, UGT2B17, UGT2B24P, UGT2B25P, UGT2B26P, UGT2B27P, UGT2B28, UGT2B29P, UGT3A1, UGT3A2, UGT8

Caption: Analysis of the biosynthetic pathway of phenylpropane in P. cyrtonema. In the pathway diagram, red genes indicate promotion of compound accumulation, while green genes indicate inhibition of compound accumulation
Paper: Accumulation mechanism of metabolite markers identified by machine learning between Qingyuan and Xiushui counties in Polygonatum cyrtonema Hua. Qiqi Gong, et al. BMC Plant Biol. 2024;24(NA). PMC10916035, F5
Pathway figure: Analysis of the biosynthetic pathway of phenylpropane in P
